Organism: Homo sapiens
Assembly: Hetero-39 mer

Components:
PRPF4 (U4/U6 small nuclear ribonucleoprotein Prp4, UniProt O43172), 1 copy
SART1 (U4/U6.U5 tri-snRNP-associated protein 1, UniProt O43290), 1 copy
PRPF3 (U4/U6 small nuclear ribonucleoprotein Prp3, UniProt O43395), 1 copy
SNRNP200 (U5 small nuclear ribonucleoprotein 200 kDa helicase, UniProt O75643), 1 copy
PRPF6 (Pre-mRNA-processing factor 6, UniProt O94906), 1 copy
LSM8 (U6 snRNA-associated Sm-like protein LSm8, UniProt O95777), 1 copy
SNRPB (Small nuclear ribonucleoprotein-associated proteins B and B', UniProt P14678), 2 copies
SNU13 (NHP2-like protein 1, UniProt P55769), 1 copy
SNRPE (Small nuclear ribonucleoprotein E, UniProt P62304), 2 copies
SNRPF (Small nuclear ribonucleoprotein F, UniProt P62306), 2 copies
SNRPG (Small nuclear ribonucleoprotein G, UniProt P62308), 2 copies
LSM3 (U6 snRNA-associated Sm-like protein LSm3, UniProt P62310), 1 copy
LSM6 (U6 snRNA-associated Sm-like protein LSm6, UniProt P62312), 1 copy
SNRPD1 (Small nuclear ribonucleoprotein Sm D1, UniProt P62314), 2 copies
SNRPD2 (Small nuclear ribonucleoprotein Sm D2, UniProt P62316), 2 copies
SNRPD3 (Small nuclear ribonucleoprotein Sm D3, UniProt P62318), 2 copies
TXNL4A (Thioredoxin-like protein 4A, UniProt P83876), 1 copy
EFTUD2 (116 kDa U5 small nuclear ribonucleoprotein component, UniProt Q15029), 1 copy
USP39 (Ubiquitin carboxyl-terminal hydrolase 39, UniProt Q53GS9), 1 copy
PRPF8 (Pre-mRNA-processing-splicing factor 8, UniProt Q6P2Q9), 1 copy
SNRNP27 (U4/U6.U5 small nuclear ribonucleoprotein 27 kDa protein, UniProt Q8WVK2), 1 copy
PRPF31 (U4/U6 small nuclear ribonucleoprotein Prp31, UniProt Q8WWY3), 1 copy
SNRNP40 (U5 small nuclear ribonucleoprotein 40 kDa protein, UniProt Q96DI7), 1 copy
RBM42 (RNA-binding protein 42, UniProt Q9BTD8), 1 copy
DDX23 (Probable ATP-dependent RNA helicase DDX23, UniProt Q9BUQ8), 1 copy
LSM7 (U6 snRNA-associated Sm-like protein LSm7, UniProt Q9UK45), 1 copy
LSM2 (U6 snRNA-associated Sm-like protein LSm2, UniProt Q9Y333), 1 copy
LSM5 (U6 snRNA-associated Sm-like protein LSm5, UniProt Q9Y4Y9), 1 copy
LSM4 (U6 snRNA-associated Sm-like protein LSm4, UniProt Q9Y4Z0), 1 copy
RNA URS0000631BD4_9606, 1 copy
RNA URS00006767A8_9606, 1 copy
RNA URS0000715A86_9606, 1 copy

Comment: PRPF3 and SNU13 missing from U4
EC: 3.6.4.13
Rhea reactions: RHEA:13065
Reactome: R-HSA-77506
PDB structures: 3SIU, 3JCR, 4KIT
EMDB maps: EMD-6581, EMD-4658
hu.MAP: huMAP3_04033.1
Evidence: physical interaction evidence used in manual assertion (ECO:0000353); wwpdb:6QW6
References: PMID 30765414, PMID 30975767, PMID 26912367, PMID 28781166, PMID 31476650, PMID 26743623

Complex: U4/U6.U5 small nuclear ribonucleoprotein complex
Complex Portal accession: CPX-2391
Also called: U4/U6 x U5 tri-snRNP complex

Major pre-formed spliceosome building block. The spliceosome executes pre-mRNA splicing through a highly dynamic series of compositional and conformational transitions encompassing assembly, activation, catalysis and disassembly of a highly dynamic structure, involving the binding and release of the small nuclear RNAs (snRNA) and protein factors which remove intronic sequence from pre-mRNA. Spliceosome stages are characterized as E, A, B and remodelling of the pre-catalytic spliceosome (B complex) into the activated spliceosome (Bact complex) and subsequently, the catalytically activated spliceosome (B* complex) to carry out two RNA-catalysed transesterification reactions that lead to intron removal and splicing together of the flanking exon sequences. Association of the U4/U6.U5 tri-snRNP with the pre-spliceosomes E and A (i.e CPX-2392, CPX-2539 snRNPs bound to the 5' splice site and the branch site of the pre-mRNA intron respectively) leads to the formation of the mature spliceosomes, B and C. The DEAD-box helicase DDX23 releases the 5' splice site from U1 snRNP and transfers it to the ACAGAGA box within U6 snRNA. The RNA helicase SNRNP200 then separates U4 snRNA from U6 snRNA and allows the U6 snRNA sequence adjacent to the 5' splice site-bound ACAGAGA box to fold and associate with part of U2 snRNA to yield the active site harboring two catalytic metal ions. When the branch site adenosine is docked into the active site, the branching reaction produces the cleaved 5' exon and the lariat-intron intermediate. The 5' exon remains in the active site, but the branch site adenosine must leave the active site for the incoming 3′ splice site site for the exon–ligation reaction. Finally, the 5' and 3' exons are ligated, and the resulting mRNA is released from the active site.

Properties: An irregular tetrahedron-shaped complex whose four corners correspond to the U4 Sm ring, the U5 Sm ring, the U6 like-Sm ring, and SNRNP200. Two heteroheptameric rings of Sm proteins bind to the U4 and U5 snRNAs’ 3'-terminal Sm sites, the LSm ring binds to the 3' end of U6 snRNA. The U4 and U6 snRNAs are base-paired, forming a three-way junction with U4 acting as a chaperone to keep U6 in a precatalytic conformation. During activation, the U4/U6 duplex is disrupted and a highly structured RNA interaction network forms among the U2, U6, and U5 snRNAs and the pre-mRNA, generating the spliceosome’s catalytic RNA core. The major scaffolding protein PRPF8 interacts with SNRNP200 and EFTUD2 and all reactive sites of the intron (5' and 3' splice sites and the branch site) at the spliceosome’s catalytic core. SNRNP200 unwinds the U4/U6 snRNA helices and is the major driving force for catalytic activation. U5 snRNA loop 1 is important for tethering the 5' exon during branching and aligning the 5' and 3' exons during exon ligation

Gene Ontology: spliceosomal complex (GO:0005681); U4/U6 x U5 tri-snRNP complex (GO:0046540); nucleus (GO:0005634); pre-mRNA binding (GO:0036002); mRNA splicing, via spliceosome (GO:0000398); RNA helicase activity (GO:0003724)